Causal activity model. Organism: Mus musculus.

1. 5'-nucleotidase activity, enabled by Nt5c2 [sequence orthology: PMID 21873433]
   occurs in: cytosol [PMID 21873433]
   part of: IMP catabolic process (primary output allantoin) [PMID 21873433]
   provides input for step 4 (Pnp purine-nucleoside phosphorylase activity) [mutant phenotype, sequence orthology: PMID 11783524, PMID 21873433, PMID 6771276]

2. 5'-nucleotidase activity, enabled by Nt5c1a [sequence orthology: PMID 11133996]
   occurs in: cytosol [PMID 11133996]
   part of: IMP catabolic process (primary output allantoin) [PMID 11133996]
   provides input for step 4 (Pnp purine-nucleoside phosphorylase activity)

3. 5'-nucleotidase activity, enabled by Nt5c [direct assay: PMID 6301357]
   part of: IMP catabolic process (primary output allantoin) [PMID 6301357]
   provides input for step 4 (Pnp purine-nucleoside phosphorylase activity) [direct assay: PMID 6301357]

4. purine-nucleoside phosphorylase activity, enabled by Pnp [mutant phenotype, sequence orthology: PMID 11783524, PMID 6771276]
   occurs in: cytosol
   part of: IMP catabolic process (primary output allantoin) [PMID 11783524, PMID 6771276]
   provides input for step 8 (Xdh hypoxanthine dehydrogenase activity) [direct assay, mutant phenotype, sequence orthology: PMID 11783524, PMID 6771276, PMID 8064675]; step 5 (Xdh hypoxanthine oxidase activity) [direct assay: PMID 8064675]

5. hypoxanthine oxidase activity, enabled by Xdh [direct assay: PMID 8064675]
   occurs in: cytosol [PMID 31659168]
   part of: IMP catabolic process (primary output allantoin) [PMID 8064675]
   provides input for step 7 (Xdh xanthine oxidase activity) [direct assay: PMID 8064675]; step 6 (Xdh xanthine oxidase activity) [direct assay: PMID 8064675]

6. xanthine oxidase activity, enabled by Xdh [sequence orthology: GO_REF:0000008]
   occurs in: peroxisome [GO_REF:0000008]
   part of: IMP catabolic process (primary output allantoin) [PMID 1619276]
   provides input for step 10 (Uox urate oxidase activity) [direct assay, sequence orthology: GO_REF:0000008, PMID 16462750, PMID 8064675]

7. xanthine oxidase activity, enabled by Xdh [direct assay: PMID 8064675]
   occurs in: cytosol [PMID 31659168]
   part of: IMP catabolic process (primary output allantoin) [PMID 8064675]
   provides input for step 10 (Uox urate oxidase activity) [direct assay, sequence orthology: GO_REF:0000008, PMID 16462750, PMID 8064675]

8. hypoxanthine dehydrogenase activity, enabled by Xdh [direct assay: PMID 8064675]
   occurs in: cytosol [PMID 31659168]
   part of: IMP catabolic process (primary output allantoin) [PMID 8064675]
   provides input for step 9 (Xdh xanthine dehydrogenase activity) [direct assay: PMID 8064675]

9. xanthine dehydrogenase activity, enabled by Xdh [direct assay: PMID 8064675]
   occurs in: cytosol [PMID 31659168]
   part of: IMP catabolic process (primary output allantoin) [PMID 8064675]
   provides input for step 10 (Uox urate oxidase activity) [direct assay: PMID 16462750, PMID 8064675]

10. urate oxidase activity, enabled by Uox [direct assay: PMID 16462750]
   occurs in: peroxisome [PMID 16462750]
   part of: IMP catabolic process (primary output allantoin) [PMID 16462750]
   provides input for step 11 (Urah hydroxyisourate hydrolase activity) [direct assay: PMID 16462750]

11. hydroxyisourate hydrolase activity, enabled by Urah [direct assay: PMID 16462750]
   occurs in: peroxisome [PMID 16462750]
   part of: IMP catabolic process (primary output allantoin) [PMID 16462750]
   provides input for step 12 (Urad 2-oxo-4-hydroxy-4-carboxy-5-ureidoimidazoline decarboxylase activity) [direct assay: PMID 16462750]

12. 2-oxo-4-hydroxy-4-carboxy-5-ureidoimidazoline decarboxylase activity, enabled by Urad [direct assay: PMID 16462750]
   occurs in: peroxisome [PMID 16462750]
   output: allantoin [PMID 16462750]
   part of: IMP catabolic process (primary output allantoin) [PMID 16462750]

Gene products: Nt5c, Nt5c1a, Nt5c2, Pnp, Uox, Urad, Urah, Xdh

Model: IMP catabolic process to allantoin (Mouse)